Fgf10: innate immunity interactions
Curated in InnateDB. Organism: Mus musculus.

- Fgf10 interacts with Rela (physical association; Fgf10 dna). chromatin immunoprecipitation assay, mesenchymal cell, lung, PMID 20861353; chromatin immunoprecipitation assay, mesenchymal cell, lung, PMID 23558680
- Fgf10 interacts with Sp1 (physical association; Fgf10 dna). chromatin immunoprecipitation assay, mesenchymal cell, lung, PMID 23558680
- Fgf10 interacts with Sp3 (physical association; Fgf10 dna). chromatin immunoprecipitation assay, mesenchymal cell, lung, PMID 23558680
- Sfpi1 interacts with Fgf10 (physical association; Fgf10 dna). chromatin immunoprecipitation assay, mesenchymal cell, lung, PMID 20861353